OPC6-trans-2-enoyl-CoA (cpd22982) in ModelSEED biochemistry

formula C37H54N7O18P3S, charge -4, mass 1013.0; SMILES CC/C=C\C[C@@H]1C(=O)CC[C@@H]1CCC/C=C/C(=O)SCCNC(=O)CCNC(=O)[C@H](O)C(C)(C)COP(=O)([O-])OP(=O)([O-])OC[C@H]1O[C@@H](n2cnc3c(N)ncnc32)[C@H](O)[C@@H]1OP(=O)([O-])[O-]; InChIKey IEENEQSEOWXDQK-DIOAFZBUSA-J

Synonyms: 3-oxo-2-(cis-2'-pentenyl)-cyclopentane-1-(E-hexa-2-enoyl)-CoA

MetaCyc CPD-11522

Formed in:
- OPC6-3-hydroxyacyl-CoA <=> H2O + OPC6-trans-2-enoyl-CoA (rxn21067, EC 4.2.1.17)
- O2 + OPC6-CoA => H2O2 + OPC6-trans-2-enoyl-CoA (rxn21069, EC 1.3.3.6)
Consumed in:
- FADH2 + OPC6-trans-2-enoyl-CoA => FAD + OPC6-CoA (rxn31879, EC 1.3.3.6)